Pathway figure: Neuroprotective role of OPN in Alzheimer's disease pathology
Paper: Osteopontin in Alzheimer's Disease: A Double‐Edged Sword in Neurodegeneration and Neuroprotection—A Systematic Review. Zahra Azizan, et al. CNS Neurosci Ther. 2025 Feb;31(2). PMC11831194, F3
Candidate Homo sapiens genes, from OCR of the figure and alias matching: LRP1, MYD88, SYK, TREM2

Caption: Neuroprotective role of OPN in Alzheimer's disease pathology. This figure illustrates the neuroprotective mechanisms of OPN, including the enhancement of amyloid‐beta clearance through phagocytosis mediated by the TREM2/SYK signaling pathway in microglia and infiltrating macrophage‐derived monocytes. Additionally, OPN increases cerebral vascularization as a proangiogenic factor. We propose that c‐OPN, degraded by MMP‐9, exerts protective effects. Created with BioRender.com
